NFKB1, RELA Complex

Organism: Homo sapiens

Subunits:
Nuclear factor NF-kappa-B p105 subunit (NFKB1, UniProt P19838). NF-kappa-B is a pleiotropic transcription factor present in almost all cell types and is the endpoint of a series of signal transduction events that are initiated by a vast array of stimuli related to many biological processes such as inflammation, immunity, differentiation, cell growth, tumorigenesis and apoptosis. NF-kappa-B is a homo- or heterodimeric complex formed by the Rel-like domain-containing proteins RELA/p65, RELB, NFKB1/p105, NFKB1/p50, REL and NFKB2/p52 and the heterodimeric p65-p50 complex appears to be most abundant one. The dimers bind at kappa-B sites in the DNA of their target genes and the individual dimers have distinct preferences for different kappa-B sites that they can bind with distinguishable affinity and specificity. Different dimer combinations act as transcriptional activators or repressors, respectively. NF-kappa-B is controlled by various mechanisms of post-translational modification and subcellular compartmentalization as well as by interactions with other cofactors or corepressors. NF-kappa-B complexes are held in the cytoplasm in an inactive state complexed with members of the NF-kappa-B inhibitor (I-kappa-B) family. In a conventional activation pathway, I-kappa-B is phosphorylated by I-kappa-B kinases (IKKs) in response to different activators, subsequently degraded thus liberating the active NF-kappa-B complex which translocates to the nucleus. NF-kappa-B heterodimeric p65-p50 and RelB-p50 complexes are transcriptional activators. The NF-kappa-B p50-p50 homodimer is a transcriptional repressor, but can act as a transcriptional activator when associated with BCL3. NFKB1 appears to have dual functions such as cytoplasmic retention of attached NF-kappa-B proteins by p105 and generation of p50 by a cotranslational processing. The proteasome-mediated process ensures the production of both p50 and p105 and preserves their independent function, although processing of NFKB1/p105 also appears to occur post-translationally. p50 binds to the kappa-B consensus sequence 5'-GGRNNYYCC-3', located in the enhancer region of genes involved in immune response and acute phase reactions. In a complex with MAP3K8, NFKB1/p105 represses MAP3K8-induced MAPK signaling; active MAP3K8 is released by proteasome-dependent degradation of NFKB1/p105.
Transcription factor p65 (RELA, UniProt Q04206). NF-kappa-B is a pleiotropic transcription factor present in almost all cell types and is the endpoint of a series of signal transduction events that are initiated by a vast array of stimuli related to many biological processes such as inflammation, immunity, differentiation, cell growth, tumorigenesis and apoptosis. NF-kappa-B is a homo- or heterodimeric complex formed by the Rel-like domain-containing proteins RELA/p65, RELB, NFKB1/p105, NFKB1/p50, REL and NFKB2/p52 and the heterodimeric p65-p50 complex appears to be most abundant one. The dimers bind at kappa-B sites in the DNA of their target genes and the individual dimers have distinct preferences for different kappa-B sites that they can bind with distinguishable affinity and specificity. Different dimer combinations act as transcriptional activators or repressors, respectively. NF-kappa-B is controlled by various mechanisms of post-translational modification and subcellular compartmentalization as well as by interactions with other cofactors or corepressors. NF-kappa-B complexes are held in the cytoplasm in an inactive state complexed with members of the NF-kappa-B inhibitor (I-kappa-B) family. In a conventional activation pathway, I-kappa-B is phosphorylated by I-kappa-B kinases (IKKs) in response to different activators, subsequently degraded thus liberating the active NF-kappa-B complex which translocates to the nucleus. NF-kappa-B heterodimeric p65-p50 and p65-c-Rel complexes are transcriptional activators. The NF-kappa-B p65-p65 complex appears to be involved in invasin-mediated activation of IL-8 expression. The inhibitory effect of I-kappa-B upon NF-kappa-B the cytoplasm is exerted primarily through the interaction with p65. p65 shows a weak DNA-binding site which could contribute directly to DNA binding in the NF-kappa-B complex. Associates with chromatin at the NF-kappa-B promoter region via association with DDX1. Essential for cytokine gene expression in T-cells (PubMed:15790681).

Reactions it takes part in:
[p300, CREB complex:NFKB1, RELA complex + acetyl] + Histone deacetylase 3 => NFKB1, RELA Complex

Regulation:
IKBKB,IKBKG,CHUK Complex activates (+) NFKB1, RELA Complex
NFKB1, RELA Complex activates (+) NFKB1, RELA Complex with phosphate
NFKB1, RELA Complex activates (+) NFKB1,NFKBIA,RELA Complex with Phosphate
NFKB1,NFKBIA,RELA Complex with Phosphate activates (+) NFKB1, RELA Complex
NFKB1, RELA Complex activates (+) [p300, CREB complex:NFKB1, RELA complex + acetyl]